Pathway: lipoprotein biosynthesis (signal peptide cleavage)
Organism: Rhizobium meliloti (strain 1021) (Ensifer meliloti) (Sinorhizobium meliloti)

Class: Protein modification

Member: Lipoprotein signal peptidase, gene lspA (R00391), UniProt Q92SJ3, EC 3.4.23.36
  Release of signal peptides from bacterial membrane prolipoproteins. Hydrolyzes -Xaa-Yaa-Zaa-|-(S,diacylglyceryl)Cys-, in which Xaa is hydrophobic (preferably Leu), and Yaa (Ala or Ser) and Zaa (Gly or Ala) have small, neutral side chains.
  Location: Cell inner membrane; Multi-pass membrane protein
  Function: This protein specifically catalyzes the removal of signal peptides from prolipoproteins.
  Evidence for the pathway: by sequence model
